EC 3.6.1.20: 5'-acylphosphoadenosine hydrolase

Reaction catalysed:
- a 5'-acylphosphoadenosine + H2O = a carboxylate + AMP + 2 H(+)
Comments:
- Also acts on inosine and uridine compounds.
Class: Hydrolases (EC 3.-.-.-) > Acting on acid anhydrides (EC 3.6.-.-) > In phosphorus-containing anhydrides (EC 3.6.1.-)
Rhea reactions: a 5'-acylphosphoadenosine + H2O = a carboxylate + AMP + 2 H(+) (RHEA:16837)
